SAPCD2 (chromosome 9 open reading frame 140)
Signalling relations curated in SPIKE. Organism: Homo sapiens.

Upstream: MYC activates (+) SAPCD2 by transcription regulation. MYC putative target genes [Zeller 2006, PMID 17093053]